MNXR157035: Exchange of PhetyrLys

Reaction: Phenylalanyl-Tyrosinyl-Lysine [side 1] = Phenylalanyl-Tyrosinyl-Lysine [side 2]
Mass and charge balanced. Transport between compartments.

The same reaction in each source database:
- BiGG EX_phetyrlys_e (Exchange of PhetyrLys): Phenylalanyl-Tyrosinyl-Lysine [model boundary] = Phenylalanyl-Tyrosinyl-Lysine [extracellular]
